NFX1 (nuclear transcription factor, X-box binding 1)
Homo sapiens, CollecTRI2

Regulator class: DNA-binding transcription factor
Content: signed links from curated resources and from text mining of abstracts (ExTRI2); counts in brackets are statements of an increase or a decrease

Activated targets (1):
- SLC26A3 (solute carrier family 26 member 3): ExTRI2; PMID 9218534, 1700011

Repressed targets (2):
- TERT (telomerase reverse transcriptase): SIGNOR, GEREDB, NTNU Curated (4 up, 2 down); PMID 17267499, 19369336, 20739528, 18505829
- HLA-DRA (major histocompatibility complex, class II, DR alpha): ExTRI2, SIGNOR (0 up, 5 down); PMID 7964459, 31517622
